diphthamide biosynthesis II (eukaryotes)

Organism: Arabidopsis thaliana
Source: AraCyc PMN 17

Identifier: PWY-7546
Pathway class: Diphthamide Biosynthesis
References: PMID 18460012, 15485916, 24739148, 23169644

Summary:
Supporting evidence for this pathway in Arabidopsis thaliana col: This pathway is on the list of Accept-If-Predicted Pathways (AIPP) generated for the COMET project, which includes pathways that are present widely throughout the plant kingdom. The AIPP list contains pathways that are automatically accepted if they are predicted for any plant species database. However, AIPP pathways are not automatically imported into databases if they are not predicted by the Pathologic program. Summary from MetaCyc: Diphthamide is a unique posttranslationally modified histidine residue found only in translation elongation factor 2 (elongation-factor 2). This factor is found in archaea and in all eukaryotes, but not in eubacteria, and is conserved from archaea to humans. The role of diphthamide is still not understood. Mutant defective in its biosynthesis are viable in yeast, but mutant mice are retarded in growth and development, and almost always die before birth [PMID 16648478, 18765564]. A potential role of diphthamide may be to protect ribosomes fom ribosome-inactivating proteins (such as ricin), which are widely distributed in nature [PMID 18460012]. The conversion of L-histidine to diphthamide is a complex process. It starts by the transfer of a 3-amino-3-carboxypropyl moiety from S-adenosyl-L-methionine. Four different genes of Saccharomyces cerevisiae have been shown to be required for this step in eukaryotes. Three of these genes, G-11954, G-11955 and G-11956, are believed to form a 2-(3-amino-3-carboxypropyl)histidine synthase complex [PMID 8406038, 15485916]. The fourth gene, G3O-31725, is similar to DnaJ-type chaperones, and is assumed to be responsible for the proper folding of one or more of the other DPH proteins [PMID 15485916]. The next step, catalyzed by the G-11958-encoded diphthine synthase, is the transfer of four methyl groups, donated by four molecules of S-adenosyl-L-methionine, to form a diphtine methyl ester residue [PMID 1508200, 24739148]. This is followed by the action of G-34532, a methylesterase that removes the methyl group connected to the oxygen, leaving a diphtine residue [PMID 24739148]. The last step is the amidation of diphtine to diphthamide, catalyzed by the G-15503-encoded diphthine—ammonia ligase [PMID 23169644]. Diphthamide serves as the target for two important bacterial toxins - the diphtheria toxin (DT) and the Pseudomonas endotoxin A. Both toxins catalyze the transfer of ADP-D-ribose from NAD+ to a diphthamide-[translation elongation factor 2] on eEF-2, inactivating it and halting cellular protein synthesis, causing cell death [PMID 15485916]. By targeting this unique modified amino acid which does not exist in bacteria, these pathogens are able to shut down the eukaryotic protein synthesis machinery without jeopardizing their own system.

Reaction steps:
1. S-adenosyl-L-methionine + an L-histidine-[translation elongation factor 2] => a 2-[(3S)-3-amino-3-carboxypropyl]-L-histidine-[translation elongation factor 2] + S-methyl-5'-thioadenosine + H+ (EC 2.5.1.108; RXN-11371)
   enzyme: 2-(3-amino-3-carboxypropyl)histidine synthase, encoded by AT5G62030, AT3G59630
2. 4 S-adenosyl-L-methionine + a 2-[(3S)-3-amino-3-carboxypropyl]-L-histidine-[translation elongation factor 2] => a diphthine methyl ester-[translation elongation factor 2] + 4 S-adenosyl-L-homocysteine + 3 H+ (EC 2.1.1.314; RXN-15775)
   enzyme: diphthine methyl ester synthase, encoded by AT4G31790
3. a diphthine methyl ester-[translation elongation factor 2] + H2O => a diphthine-[translation elongation factor 2] + methanol + H+ (EC 3.1.1.97; RXN-15776)
   enzyme: methylated diphthine methylhydrolase, encoded by AT5G63010
4. a diphthine-[translation elongation factor 2] + ammonium + ATP => H+ + a diphthamide-[translation elongation factor 2] + AMP + pyrophosphate (EC 6.3.1.14; DIPHTINE--AMMONIA-LIGASE-RXN)
   enzyme: diphthine--ammonia ligase, encoded by AT3G04480

Genes (5): AT5G62030, AT3G59630, AT4G31790, AT5G63010, AT3G04480
